Possible Homo sapiens genes, matched automatically to the figure's text: SIRT1, FOXO1, BAX, MTOR, RBM15, EP300, TSC2, TSC1, RHEB, HNF4A, OTUB2, UBA1, AZGP1P2, TPM1, SMAD3, SMAD2, SMAD4

Caption: Agents related to RBM15 in clinical therapeutics. The core layer marks the initial point in time when each reagent was invented or discovered; the immediately following middle layer reveals the chemical structural features of the reagents and their proprietary names; and the most peripheral layer exhaustively elaborates on how these reagents interact with RBM15 at the cellular level through specific mechanisms, which in turn affect the disease process. Levetiracetam: In the treatment of gliomas, it indirectly blocks the function of RBM15 by inhibiting the uptake of miR-184-3p-rich exosomes by tumor cells, leading to therapeutic effects. Resveratrol: In the therapeutic strategy of clear cell renal cell carcinoma, resveratrol effectively inhibits cancer progression by activating the RBM15-mediated m6A methylation process and regulating the polarization status of macrophages. Docetaxel: In prostate cancer, RBM15 promotes the degradation of TPM1 mRNA, which in turn enhances the sensitivity of cancer cells to docetaxel, making the treatment more effective. SRI-011381: In the treatment of lung cancer, SRI-011381, as an activator of the TGF-β/Smad signaling pathway, by reversing the inhibitory effect of RBM15 on this signaling pathway, delays the progression of the disease. Rapamycin: As an activator of the mTOR signaling pathway, rapamycin partially restores the normal gene expression pattern in the liver by stimulating mTORC1 and promotes the nuclear translocation of the key transcription factor, Hnf4a, thus mitigating the detrimental effects of the RBM15 deletion. SC-79: In cervical cancer, SC-79 partially alleviates the inhibitory effect of rbm15-induced down-regulation of OTUB2 on the AKT/mTOR signaling pathway, and attenuates the malignant features of cancer cells
Paper: RBM15 in diseases: Molecular mechanisms and clinical opportunities from RNA m6A methylation. Fengze Li, et al. Genes Dis. 2026 May;13(3). PMC12886524, F4
Pathway figure: Agents related to RBM15 in clinical therapeutics
